Reaction: leukotriene C4 + Amino acid = leukotriene D4 + 5-L-glutamyl amino acid
Not balanced or not checked.
Compounds:
- leukotriene C4 (MNXM1371560; chebi:57973), C30H45N3O9S, charge -2, SMILES CCCCC/C=C\C/C=C\C=C\C=C\[C@@H](SC[C@H](NC(=O)CC[C@H]([NH3+])C(=O)[O-])C(=O)NCC(=O)[O-])[C@@H](O)CCCC(=O)[O-]
- Amino acid (MNXM735848; seedM:cpd11612), C2H4NO2*, charge 0, SMILES [*]C([NH3+])C(=O)[O-]
- leukotriene D4 (MNXM162546; chebi:63166), C25H39N2O6S, charge -1, SMILES CCCCC/C=C\C/C=C\C=C\C=C\[C@@H](SC[C@H]([NH3+])C(=O)NCC(=O)[O-])[C@@H](O)CCCC(=O)[O-]
- 5-L-glutamyl amino acid (MNXM2091; chebi:77644), C7H10N2O5*, charge -1, SMILES [*]C(NC(=O)CC[C@H]([NH3+])C(=O)[O-])C(=O)[O-]

The same reaction in each source database:
- ModelSEED: Leukotriene C4 + Amino acid = LTD4 + 5-L-Glutamyl amino acid

Names: (5-Glutamyl)-peptide:amino-acid 5-glutamyltransferase; R03867; gamma-glutamyltransferase
EC numbers: 2.3.2.2 (gamma-glutamyltransferase)
Source identifiers: ModelSEED rxn11577
MetaNetX MNXR148422
